OVOL2 (ovo like zinc finger 2)
Homo sapiens, CollecTRI

Content: signed transcription factor to target gene interactions collected from curated and text-mined resources

Repressed targets (1):
- SMAD4 (SMAD family member 4): GOA; PMID 28455959

Targets with no sign in the literature, counted as activated by default (1):
- H1-6 (H1.6 linker histone, cluster member): ExTRI; PMID 21636736
